3-aminophenol
Homo sapiens, Comparative Toxicogenomics Database, MeSH C055528

3-aminophenol results in increased expression of mRNA:
- CXCL8 (PMID 20713136)
